Text mining of the figure suggests these Homo sapiens genes: FGF2, TNF, TGFB1, DYM, TGFB2, TGFB3

Caption: Known TNF-α and TGF-β signaling of angiogenesis, and putative pathways by which PNF1 functions. We hypothesize that PNF1 activates endothelial cells and stimulates their production of TNF-α, an angiogenic cytokine that also recruits monocytes and promotes arteriogenesis. Additionally, TNF-α stimulates production of TGF-β, which stimulates both angiogenesis and arteriogenesis in vivo (Wahl et al., ). Evaluation of PNF1 effects in CCL2 receptor mouse chimeras (CCR2−/−) recently suggested that monocyte recruitment is critical for PNF1 efficacy (Wieghaus et al., ).
Paper: Novel pathway compendium analysis elucidates mechanism of pro-angiogenic synthetic small molecule. Kristen A. Wieghaus, et al. Bioinformatics. 2008 Oct 15;24(20):2384-2390. PMC2562016, F6
Pathway figure: Known TNFA and TGFB signaling of angiogenesis, and putative pathways by which PNF1 functions
